Organism: Escherichia coli K-12 MG1655
EC: 6.3.5.4
General function: Involved in asparagine synthase (glutamine-hydrolyzing) activity
Specific function: ATP + L-aspartate + L-glutamine + H(2)O = AMP + diphosphate + L-asparagine + L-glutamate

Reactions:
Adenosine triphosphate + L-Aspartic acid + L-Glutamine + Water => Adenosine monophosphate + Pyrophosphate + L-Asparagine + L-Glutamic acid + L-Glutamate
L-Aspartic acid + Water + Adenosine triphosphate + L-Glutamine => L-Asparagine + Hydrogen ion + Adenosine monophosphate + L-Glutamic acid + Pyrophosphate + L-Glutamate
L-Aspartic acid + Adenosine triphosphate + Ammonium => L-Asparagine + Adenosine monophosphate + Pyrophosphate + Hydrogen ion

Metabolites:
Adenosine monophosphate; Adenosine triphosphate; Ammonium; Hydrogen ion; L-Asparagine; L-Aspartic acid; L-Glutamate; L-Glutamine; Pyrophosphate; Water

Gene Ontology:
Function: asparagine synthase (glutamine-hydrolyzing) activity; carbon-nitrogen ligase activity, with glutamine as amido-N-donor; catalytic activity; ligase activity; ligase activity, forming carbon-nitrogen bonds
Process: asparagine biosynthetic process; asparagine metabolic process; aspartate family amino acid metabolic process; cellular amino acid and derivative metabolic process; cellular amino acid metabolic process; cellular metabolic process; metabolic process

References:
PMID 9278503, PMID 16738553, PMID 10587437, PMID 10852734, PMID 8905232, PMID 1973930

Protein: Asparagine synthetase B [glutamine-hydrolyzing] (asnB, b0674, UniProt P22106)